Target: CYP27A1
Organism: Homo sapiens
Identifier: Q02318
Protein name: Sterol 26-hydroxylase, mitochondrial

Regulation collected from pathway and interaction resources:
- Signalling regulators without a cited paper, each activates CYP27A1: NR1I2, PPARG, RXRA, RXRB, RXRG [Wang]
- PPARA (Peroxisome proliferator-activated receptor alpha) represses transcription of CYP27A1 [ExTRI, GEREDB, NTNU.Curated; PMID 11701475, 15340076, 17156732]
- HNF1A (Hepatocyte nuclear factor 1-alpha) induces transcription of CYP27A1 [ExTRI, NTNU.Curated, TFactS; PMID 10528998, 11406622]
- HNF4A (Hepatocyte nuclear factor 4-alpha) induces transcription of CYP27A1 [ENCODE-proximal, ExTRI, GEREDB, PAZAR, SIGNOR, TRRUST, DoRothEA confidence A; PMID 11867220, 12957378]
- NR0B2 (Nuclear receptor subfamily 0 group B member 2) induces transcription of CYP27A1 [TRRUST; PMID 15581596]
- NR3C1 (Glucocorticoid receptor) induces transcription of CYP27A1 [ExTRI, NTNU.Curated; PMID 18817892]
- SP1 (Transcription factor Sp1) induces transcription of CYP27A1 [ExTRI, RegNetwork, SIGNOR, TFactS, TRED, TRRUST, DoRothEA confidence A; PMID 11867220]
- SP3 (Transcription factor Sp3) induces transcription of CYP27A1 [ExTRI, RegNetwork, SIGNOR, TRED, TRRUST, DoRothEA confidence A; PMID 11867220]
- Transcription factors without a cited paper, each induces transcription of CYP27A1: ETS2 [TFactS]
- Transcription factors without a cited paper, each regulates transcription of CYP27A1: PPARG [KEGG, RegNetwork, TRED, DoRothEA confidence A]; RXRA, RXRB [JASPAR, KEGG, DoRothEA confidence C]

Intercellular roles and location: intracellular, receptor